Pathway figure: Molecular and Cellular Functions of the Linker Histone H1.2
Paper: Molecular and Cellular Functions of the Linker Histone H1.2. Shuting Lai, et al. Front Cell Dev Biol. 2021;9:773195. PMC8786799, F4
Possible Homo sapiens genes, matched automatically to the figure's text: PRKDC, H1-2, NR1I2, JTB, CUL4A, PAF1, PEX2, CDC73, CTR9, LEO1, RTF1, SKIC8, RB1, BAK1, SMARCA4

Caption: This is a hypothetical model based on multiple studies of H1.2 PTM (post-translational modifications) after DNA damage. When H1299 or U2OS cells are treated with DNA damage inducing agents etoposide or bleomycin, H1.2 is phosphorylated by DNA-PK (DNA-dependent protein kinase) in T146, these modifications allow the recruitment of transcription factors to the target promoter regions of p53 and the remodeling of chromatin in response to DNA damage; treating HeLa, U2OS or other tumor cells with etoposide or ionizing radiation, but not UV irradiation, H1.2 is PARylated (Protein poly ADP-ribosylation) in S188 by PARP1 (Poly (ADP-Ribose) Polymerase 1) and displaced from chromatin for degradation, which is necessary to appropriately activate ATM (ataxia telangiectasia mutated) for regulating the response to and repair of DNA damage; These modifications alter the binding affinity of H1.2 to chromatin, thereby dissociating H1.2 from chromatin. Upon DNA damage induced by bleomycin or X-ray in tumor cells such as MEFs and Hela, but not UV irradiation, via an unknown mechanism H1.2 then undergoes nuclear-to-mitochondrial translocation and activates Bak (is a pro-apoptotic protein from the Bcl-2 protein family) or other unknown proteins to mediate apoptosis through the mitochondrial pathway. H1.2 also functions to compact chromatin and regulate transcriptional activity within the nucleus. (Cyc c: cytochrome c.)
